Synechococcus elongatus PCC 7942: enzymatic reactions outside pathways, EC 1.11

Source: SynelCyc

Reactions:
- betanidin + hydrogen peroxide <=> betanidin quinone + 2 H2O (EC 1.11.1.7; RXN-8635)
   enzyme: peroxidase, encoded by per1 (SYNPCC7942_2449)
- ethanol + hydrogen peroxide <=> 2 H2O + acetaldehyde (EC 1.11.1.6; RXN66-1)
   enzyme: putative catalase, encoded by srpA (SYNPCC7942_B2620); located in periplasm
   enzyme: catalase/peroxidase, encoded by katG (SYNPCC7942_1656); evidence: experimental. Note: .
- 2 phenolic donor + hydrogen peroxide <=> 2 phenoxyl radical of a phenolic donor + 2 H2O (EC 1.11.1.7; PEROXID-RXN)
   enzyme: Peroxidase, encoded by per1 (SYNPCC7942_2449)
   enzyme: putative catalase, encoded by srpA (SYNPCC7942_B2620); located in periplasm
- methanol + hydrogen peroxide <=> formaldehyde + 2 H2O (EC 1.11.1.6; RXN-14189)
   enzyme: catalase/peroxidase monomer, encoded by katG (SYNPCC7942_1656)
   enzyme: catalase, encoded by srpA (SYNPCC7942_B2620); located in periplasm
- a reduced two electron carrier + hydrogen peroxide <=> an oxidized electron carrier + 2 H2O (EC 1.11.1.21, 1.11.1.16; RXN-8667)
   enzyme: catalase, encoded by srpA (SYNPCC7942_B2620); located in periplasm
- 2 [protein]-L-cysteine + an organic hydroperoxide <=> a [protein]-disulfide + H2O + an alcohol (EC 1.11.1.15; 1.11.1.15-RXN)
   enzyme: peroxiredoxin, encoded by prxQ-A2 (SYNPCC7942_1806), tpxA (SYNPCC7942_2309), per1 (SYNPCC7942_2449), prxQ-A3 (SYNPCC7942_1942), prxQ-A1 (SYNPCC7942_2180), prxQ-B (SYNPCC7942_0642); evidence: computational, experimental, PMID 16284092
